Pathway: GMP biosynthesis via salvage pathway
Organism: Mycoplasmoides pneumoniae (strain ATCC 29342 / M129 / Subtype 1) (Mycoplasma pneumoniae)

Class: Purine metabolism

Sub-pathway: GMP from guanine
Step 1 of 1: Hypoxanthine-guanine phosphoribosyltransferase, gene hpt (MPN_672), UniProt P75119, EC 2.4.2.8
  hypoxanthine + 5-phospho-alpha-D-ribose 1-diphosphate => IMP + diphosphate [RHEA:17973]
  guanine + 5-phospho-alpha-D-ribose 1-diphosphate => GMP + diphosphate [RHEA:25424]
  Cofactors: Mg(2+)
  Location: Cytoplasm
  Evidence for the pathway: by similarity
